SMARCA4 (Homo sapiens): relations recorded in PhosphoSitePlus

SMARCA4 has its phosphorylation controlled by ATM [PMID 17525332, 24413084]; CSNK1D [PMID 30177679].